MNXR190018: Cobinamide adenyltransferase

Reaction: adenosylcob(III)inamide (MNXM1103715) + triphosphate (MNXM332) = H(+) (MNXM1) + ATP (MNXM3) + Cobinamide (MNXM729643)
Mass and charge balanced.
EC numbers: 2.5.1.17 (corrinoid adenosyltransferase)

The same reaction in each source database:
- BiGG CBIAT (Cobinamide adenyltransferase): Adenosyl cobinamide + Inorganic triphosphate = ATP C10H12N5O13P3 + Cobinamide + H+
- KEGG R07268 (ATP:cobinamide Cobeta-adenosyltransferase): ATP + Cobinamide <=> Triphosphate + Adenosyl cobinamide
- ModelSEED rxn05029 (ATP:cobinamide Cobeta-adenosyltransferase; ATP:cob(I)alamin Cobeta-adenosyltransferase; ATP:cob(I)yrinic acid-a,c-diamide Cobeta-adenosyltransferase; ATP:corrinoid adenosyltransferase; CobA; CobO; Cobinamide adenyltransferase; R07268; aquacob(I)alamin adenosyltransferase; aquocob(I)alamin vitamin B12s adenosyltransferase; cob(I)alamin adenosyltransferase; cob(I)yrinic acid a,c-diamide adenosyltransferase): ATP + Cobinamide = Triphosphate + Adenosyl cobinamide
